Pathway: thiamine diphosphate biosynthesis
Organism: Cupriavidus pinatubonensis (strain JMP 134 / LMG 1197) (Cupriavidus necator (strain JMP 134))

Class: Cofactor biosynthesis

Member: Phosphomethylpyrimidine synthase, gene thiC (Reut_A0205), UniProt Q476U6, EC 4.1.99.17
  5-amino-1-(5-phospho-beta-D-ribosyl)imidazole + S-adenosyl-L-methionine = 4-amino-2-methyl-5-(phosphooxymethyl)pyrimidine + CO + 5'-deoxyadenosine + formate + L-methionine + 3 H(+) [RHEA:24840]
  Cofactors: [4Fe-4S] cluster
  Function: Catalyzes the synthesis of the hydroxymethylpyrimidine phosphate (HMP-P) moiety of thiamine from aminoimidazole ribotide (AIR) in a radical S-adenosyl-L-methionine (SAM)-dependent reaction.
  Evidence for the pathway: by sequence model
Member: Thiazole synthase, gene thiG (Reut_A0208), UniProt Q476U3, EC 2.8.1.10
  [ThiS sulfur-carrier protein]-C-terminal-Gly-aminoethanethioate + 2-iminoacetate + 1-deoxy-D-xylulose 5-phosphate = [ThiS sulfur-carrier protein]-C-terminal Gly-Gly + 2-[(2R,5Z)-2-carboxy-4-methylthiazol-5(2H)-ylidene]ethyl phosphate + 2 H2O + H(+) [RHEA:26297]
  Location: Cytoplasm
  Evidence for the pathway: by sequence model
